DAPP1 (dual adaptor of phosphotyrosine and 3-phosphoinositides)
Signalling relations curated in SPIKE. Organism: Homo sapiens.

Interacts with: MAP4K1 [PMID 14563325]; PLCG2 [PMID 10770799]; PLCG1 [PMID 10770799]; ERBB3 [PMID 16273093]